Text mining of the figure suggests these Homo sapiens genes: HGF, BCL2, BAD, GSK3B, MDM2, MTOR

Caption: HGF-MET signaling pathway with its downstream effector components (MAPK, STAT, PI3K-AKT cascades and NF-κB) leading to increases in cell survival, motility and proliferation.
Paper: c-Met as a Target for Personalized Therapy. Ingrid Garajová, et al. Transl Oncogenomics. 2015;7(Suppl 1):13-31. PMC4659440, Figure 3
Pathway figure: HGF-MET signaling pathway with its downstream effector components (MAPK, STAT, PI3K-AKT cascades and NFKB) leading to increases in cell survival, motility and proliferation
